Text mining of the figure suggests these Homo sapiens genes: AR, HES5, HES1, HEY2, HEY1, NOTCH4, NOTCH2, NOTCH1, NOTCH3

Caption: Notch signaling between adjacent cells functions to diversify cell fate: selecting progenitor cells which will maintain pluripotency, and cells which will terminally differentiate. In mammals, signaling by the Notch 1–4 transmembrane receptors is activated by binding to the Delta-like1–4 and Jagged1,2 ligands, themselves transmembrane receptors on neighboring cells. Ligand-receptor binding promotes a series of cleavages, first, by the intracellular γ-secretase complex, to produce the Notch intracellular domain (NIC), then, by the ADAM metalloproteinase to remove the extracellular domain. Cleaved NIC translocates to the nucleus where it functions as a transcription factor together with its DNA-binding co-factor, RBP-J/Suppressor of Hairless/Lag-1/CBF-1. In the absence of Notch signaling RBP-J remains bound to the consensus sites and functions as a repressor for Notch target genes. NIC induces expression of the Hes/Hey/Herp family of transcriptional repressors which in turn suppress transcription of the patterning basic-loop-helix (bHLH) transcription factors, Mash1, Math1 and Neurogenin. In the prostate, Hey1 functions as a co-factor for the androgen receptor (AR) to repress AR targets.
Paper: Differentiation of the ductal epithelium and smooth muscle in the prostate gland are regulated by the Notch/PTEN-dependent mechanism. Xinyu Wu, et al. Dev Biol. ;356(2):337-349. PMC3152294, Figure 1
Pathway figure: Differentiation of the ductal epithelium and smooth muscle in the prostate gland are regulated by the Notch/PTEN-dependent mechanism
